Characterised fungal biosynthetic genes: erinacine A (FunBGCs)

Organism: Hericium erinaceus

Genes, in cluster order
- eriJ (ARE72247.1; 506 aa, +): glycosyltransferase EriJ

References: PMID 28371074